4 reactions in ModelSEED biochemistry, ordered through shared intermediates.

1. rxn41822 | unnamed reaction | H2O + 2-mono-C18:1 => H+ + Glycerol + Oleate | EC 3.1.1.23; dG'0 -7.7 +/- 0.7 kcal/mol (eQuilibrator)
2. rxn43737 | diacylglycerol kinase | CTP + 2-mono-C18:1 <=> H+ + CDP + 1-Acyl-sn-glycerol 3-phosphate
3. rxn45651 | 2-monoacylglycerol acyltransferase | cis-octadec-9-enoyl-coa + 2-mono-C18:1 <=> CoA + 1,2-diolein | dG'0 -1.3 +/- 0.6 kcal/mol (eQuilibrator)
4. rxn47627 | unnamed reaction | H2O + 1-Oleylglycerol => H+ + Glycerol + Oleate | dG'0 -6.7 +/- 0.7 kcal/mol (eQuilibrator)

Name of this MetaCyc pathway: monoacylglycerol metabolism (yeast)
Classes: Fatty Acid and Lipid Biosynthesis